Levobunolol Action Pathway (SMP0124528, PW126009)

Organism: Homo sapiens
Category: Metabolite Pathway / Drug Action

Description
Levobunolol is a ophthalmic beta-blocker, equally effective at both β(1)- and β(2)-receptor sites. It can be administered orally, where it passes through hepatic portal circulation, and enters the bloodstream and travels to act on cardiomyocytes. In bronchial and vascular smooth muscle, levobunolol can compete with epinephrine for beta-2 adrenergic receptors. By competing with catecholamines for adrenergic receptors, it inhibits sympathetic stimulation of the heart. The reduction of neurotransmitters binding to beta receptor proteins in the heart inhibits adenylate cyclase type 1. Because adenylate cyclase type 1 typically activates cAMP synthesis, which in turn activates PKA production, which then activates SRC and nitric oxide synthase, its inhibition causes the inhibition of cAMP, PKA, SRC and nitric oxide synthase signaling. Following this chain of reactions, we see that the inhibition of nitric oxide synthase reduces nitric oxide production outside the cell which results in vasoconstriction. On a different end of this reaction chain, the inhibition of SRC in essence causes the activation of Caspase 3 and Caspase 9. This Caspase cascade leads to cell apoptosis. The net result of all these reactions is a decreased sympathetic effect on cardiac cells, causing the heart rate to slow and arterial blood pressure to lower; thus, levobunolol administration and binding reduces resting heart rate, cardiac output, afterload, blood pressure and orthostatic hypotension. By prolonging diastolic time, it can prevent re-infarction. One potentially less than desirable effect of non-selective beta blockers like levobunolol is the bronchoconstrictive effect exerted by antagonizing beta-2 adrenergic receptors in the lungs. Clinically, it is used to increase atrioventricular block to treat supraventricular dysrhythmias. Levobunolol also reduce sympathetic activity and is used to treat hypertension, angina, migraine headaches, and hypertrophic subaortic stenosis.

Proteins
Tropomyosin alpha-1 chain (TPM1, P09493); Tropomyosin beta chain (TPM2, P07951); Beta-1 adrenergic receptor (ADRB1, P08588); Ryanodine receptor 2 (RYR2, Q92736); cAMP-dependent protein kinase type I-alpha regulatory subunit (PRKAR1A, P10644); Sodium/calcium exchanger 1 (SLC8A1, P32418); Sarcoplasmic/endoplasmic reticulum calcium ATPase 2 (ATP2A2, P16615); cAMP-dependent protein kinase catalytic subunit alpha (PRKACA, P17612)

Compounds and other labels in the diagram
Activation; Adenosine diphosphate; Adenosine triphosphate; Calcium; Epinephrine; Levobunolol; Phosphate; Propranolol; Sodium; Troponin; Water

References
PMID 30000211, PMID 2892662, PMID 3067745, PMID 29126136, PMID 10441323, PMID 10441324, PMID 2844796, PMID 1374913, PMID 11241183, PMID 14702039, PMID 15046072, PMID 8809036